Organism: Homo sapiens
Source: CORUM
Cell line: HEK293 cells
Purification: bioluminescence resonance energy transfer; coimmunoprecipitation
Reference: PMID 16778767

Subunits (2):
- GPR50 (G protein-coupled receptor 50): Melatonin-related receptor
- MTNR1B (melatonin receptor 1B): Melatonin receptor type 1B

Complex: GPR50-MTNR1B complex
Functions: G protein-coupled receptor signaling pathway; melatonin receptor activity
Disease: A deletion mutant of GPR50 has been shown to be genetically associated with mental diseases such as bipolar affective disorder and major depressive disorder (PMID: 16778767).
